Pathway figure: Proposed Reaction Pathway for the Formation of 4b
Paper: Synthesis and Characterization of a Variety of α,ω-Bisacylpolysilanes—A Study on Reactivity and Accessibility. Tanja Wiesner, et al. ACS Omega. 2022 Oct 25;7(42):38025-38036. PMC9609067, S7
